serotonin + octadecanoyl-CoA = N-octadecanoyl-serotonin + CoA + H(+)
Rhea reaction RHEA:51400

Participants:
- serotonin [serotonin(1+)]: CHEBI:350546; formula C10H13N2O, charge 1; SMILES [NH3+]CCc1c[nH]c2ccc(O)cc12
- octadecanoyl-CoA [stearoyl-CoA(4−)]: CHEBI:57394; formula C39H66N7O17P3S, charge -4; SMILES CCCCCCCCCCCCCCCCCC(=O)SCCNC(=O)CCNC(=O)[C@H](O)C(C)(C)COP(=O)([O-])OP(=O)([O-])OC[C@H]1O[C@@H](n2cnc3c(N)ncnc32)[C@H](O)[C@@H]1OP(=O)([O-])[O-]
- N-octadecanoyl-serotonin [N-stearoylserotonin]: CHEBI:134065; formula C28H46N2O2, charge 0; SMILES CCCCCCCCCCCCCCCCCC(=O)NCCc1c[nH]c2ccc(O)cc12
- CoA [coenzyme A(4−)]: CHEBI:57287; formula C21H32N7O16P3S, charge -4; SMILES CC(C)(COP(=O)([O-])OP(=O)([O-])OC[C@H]1O[C@@H](n2cnc3c(N)ncnc32)[C@H](O)[C@@H]1OP(=O)([O-])[O-])[C@@H](O)C(=O)NCCC(=O)NCCS
- H(+) [hydron]: CHEBI:15378; formula H, charge 1; SMILES [H+]
Reaction SMILES (left to right): [NH3+]CCC1=CNC2=CC=C(O)C=C12.CCCCCCCCCCCCCCCCCC(=O)SCCNC(=O)CCNC(=O)[C@H](O)C(C)(C)COP(=O)([O-])OP(=O)([O-])OC[C@H]1O[C@@H](N2C=NC3=C2N=CN=C3N)[C@H](O)[C@@H]1OP(=O)([O-])[O-]>>CCCCCCCCCCCCCCCCCC(=O)NCCC1=CNC2=C1C=C(O)C=C2.CC(C)(COP(=O)([O-])OP(=O)([O-])OC[C@H]1O[C@@H](N2C=NC3=C2N=CN=C3N)[C@H](O)[C@@H]1OP(=O)([O-])[O-])[C@@H](O)C(=O)NCCC(=O)NCCS.[H+]
Status: approved, chemically balanced.

Enzymes curated in Swiss-Prot (2 proteins, 1 organisms):
- Drosophila melanogaster (Fruit fly): speck, Arylalkylamine N-acetyltransferase 1 (Q94521; physiological direction left-to-right; experimental; PMID:25406072); AANATL2, Arylalkylamine N-acetyltransferase-like 2 (Q9VMG0; physiological direction left-to-right; experimental; PMID:24444601, PMID:26476413)

Literature: PMID:24444601
